ribonucleoside hydrolase (NSH1, UniProt Q9SJM7)

Organism: Arabidopsis thaliana
EC: 3.2.2.2

Function
Ribonucleoside hydrolase is an enzyme in the cytosol that catalyzes a reaction in the AMP degradation pathway whereby inosine is converted into hypoxanthine.

Reactions catalysed
Inosine + Water => Hypoxanthine + D-ribofuranose